Equation: 2-dehydro-3-deoxy-D-gluconate + ATP = 2-dehydro-3-deoxy-6-phospho-D-gluconate + ADP + H(+)
Participants:
- 2-dehydro-3-deoxy-D-gluconate: CHEBI:57990; formula C6H9O6, charge -1; SMILES O=C([O-])C(=O)C[C@H](O)[C@H](O)CO
- ATP [ATP(4−)]: CHEBI:30616; formula C10H12N5O13P3, charge -4; SMILES Nc1ncnc2c1ncn2[C@@H]1O[C@H](COP(=O)([O-])OP(=O)([O-])OP(=O)([O-])[O-])[C@@H](O)[C@H]1O
- 2-dehydro-3-deoxy-6-phospho-D-gluconate [2-dehydro-3-deoxy-6-phosphonato-D-gluconate(3−)]: CHEBI:57569; formula C6H8O9P, charge -3; SMILES O=C([O-])C(=O)C[C@H](O)[C@H](O)COP(=O)([O-])[O-]
- ADP [ADP(3−)]: CHEBI:456216; formula C10H12N5O10P2, charge -3; SMILES Nc1ncnc2c1ncn2[C@@H]1O[C@H](COP(=O)([O-])OP(=O)([O-])[O-])[C@@H](O)[C@H]1O
- H(+) [hydron]: CHEBI:15378; formula H, charge 1; SMILES [H+]
Reaction SMILES (left to right): O=C([O-])C(=O)C[C@H](O)[C@H](O)CO.NC1=NC=NC2=C1N=CN2[C@@H]1O[C@H](COP(=O)([O-])OP(=O)([O-])OP(=O)([O-])[O-])[C@@H](O)[C@H]1O>>O=C([O-])C(=O)C[C@H](O)[C@H](O)COP(=O)([O-])[O-].NC1=NC=NC2=C1N=CN2[C@@H]1O[C@H](COP(=O)([O-])OP(=O)([O-])[O-])[C@@H](O)[C@H]1O.[H+]
Status: approved, chemically balanced.

Enzymes curated in Swiss-Prot (12 proteins, 12 organisms):
- Dickeya dadantii (strain 3937) (Erwinia chrysanthemi (strain 3937)): kdgK (P45416; experimental; PMID:8157608)
- Escherichia coli (strain ATCC 9637 / CCM 2024 / DSM 1116 / LMG 11080 / NBRC 13500 / NCIMB 8666 / NRRL B-766 / W): kdgK (E0J5J4; experimental; PMID:13813474)
- Escherichia coli (strain K12): kdgK (P37647; experimental; PMID:4944816)
- Haloferax volcanii (strain ATCC 29605 / DSM 3757 / JCM 8879 / NBRC 14742 / NCIMB 2012 / VKM B-1768 / DS2) (Halobacterium volcanii): kdgK1 (D4GSE6; physiological direction left-to-right; experimental; PMID:25287957)
- Pseudoalteromonas atlantica (strain T6c / ATCC BAA-1087): Patl_1969 (Q15UF1; experimental)
- Saccharolobus solfataricus (strain ATCC 35092 / DSM 1617 / JCM 11322 / P2) (Sulfolobus solfataricus): kdgK (Q97U29; experimental; PMID:15869466, PMID:16330030, PMID:16794308)
- Sulfurisphaera tokodaii (strain DSM 16993 / JCM 10545 / NBRC 100140 / 7) (Sulfolobus tokodaii): kdgK (Q96XN9; physiological direction left-to-right; experimental; PMID:17407821)
- Thermoplasma acidophilum (strain ATCC 25905 / DSM 1728 / JCM 9062 / NBRC 15155 / AMRC-C165): kdgK (Q9HLV3; experimental)
- Thermoproteus tenax: kdgK (Q704D0; experimental; PMID:15869466)
- Thermus thermophilus (strain ATCC 27634 / DSM 579 / HB8): kdgK (Q53W83; experimental; PMID:15210349)
- Bacillus subtilis (strain 168): kdgK (P50845)
- Haemophilus influenzae (strain ATCC 51907 / DSM 11121 / KW20 / Rd): kdgK (P44482)

Literature: PMID:29377793, PMID:16330030, PMID:13813474, PMID:16794308

Enzyme classification: EC 2.7.1.178, 2-dehydro-3-deoxyglucono/galactono-kinase; EC 2.7.1.45, 2-dehydro-3-deoxygluconokinase
Gene Ontology function: GO:0008673 2-dehydro-3-deoxygluconokinase activity
Cross-references: EcoCyc DEOXYGLUCONOKIN-RXN; MetaCyc DEOXYGLUCONOKIN-RXN; KEGG R01541
Rhea entry RHEA:14797.
